A KEGG ortholog group

Functional classification:
- KEGG Orthology (KO) > Brite Hierarchies > Protein families: signaling and cellular processes > Transporters
- Transporters > Major facilitator superfamily (MFS) > Drug transporters > Drug:H+ antiporter-1 (12 spanner) (DHA1) family

The ortholog described above: MFS transporter, DHA1 family, multidrug resistance protein
KEGG ortholog K07552
Symbol: bcr, tcaB

Genes in model organisms:
- Escherichia coli K-12 MG1655: bcr
- Bacillus subtilis subsp. subtilis 168: ydgK
- Pseudomonas aeruginosa PAO1: PA3573, PA4136

Cross-references:
- COG: COG2814
- TC: 2.A.1.2

References:
- Vedantam G et al. Characterization of mutations contributing to sulfathiazole resistance in Escherichia coli. Antimicrob Agents Chemother 42:88-93 (1998) PMID:9449266
- Brickman TJ and Armstrong SK. Bordetella AlcS transporter functions in alcaligin siderophore export and is central to inducer sensing in positive regulation of alcaligin system gene expression. J Bacteriol 187:3650-61 (2005) PMID:15901687
- Brandenberger M et al. Inactivation of a novel three-cistronic operon tcaR-tcaA-tcaB increases teicoplanin resistance in Staphylococcus aureus. Biochim Biophys Acta 1523:135-9 (2000) PMID:11042376
